# ESCRT-I complex, VPS37C-MVB12B variant
Organism: Homo sapiens
Complex Portal accession: CPX-7166
Assembly: Heterotetramer

The ESCRT machinery, consisting of ESCRT-0 (this complex), -I, -II (CPX-2506), -III (CPX-329) and -IV (VPS4A/B complex, CPX-338) has been implicated in membrane scission steps, transforming a single, continuous bilayer into two distinct bilayers, either from within the neck of a vesicle budding away from the cytoplasm or from within a membrane tubule, while segregating cargo throughout the process. Membrane fission processes include: a) the sorting of multivesicular bodies (MVB) in the endocytic pathway; cargoes destined for inclusion into the MVB pathway are covalently modified with ubiquitin, recognized by ubiquitin-binding domains in the early ESCRTs (ESCRT-0, -I, and -II) and sequestered into endosomal microdomains that bud into the endosome as intralumenal vesicles aided by ESCRT-III, b) downregulation of cell-surface receptors, c) repair of plasma membrane wounds, d) abscission of the cellular bridge during cytokineses, d) nuclear envelope sealing by annular fusion and e) budding of virions (especially HIV-1) from the plasma membrane. The ESCRT machinery seems to play an indirect role in the proper functioning of cellular polarity and migration, the miRNA machinery and gene expression regulation. ESCRT-0 binds to and clusters ubiquitinated cargo for delivery into MVBs, and recruits clathrin, ubiquitin ligases, and deubiquitinating enzymes. ESCRT-0 recruits ESCRT-I which engages ESCRT-II to nucleate ESCRT-III polymerization. VPS4A/B complex, also known as ESCRT-IV, disassembles ESCRT-III to recycle its subunits. The ESCRT-III complex facilitates changes in membrane architecture by oligomerizing to form spiral, filament-like tubules, accumulation of which is associated with membrane constriction and fission. Disassembly of ESCRT-III by VPS4A/B may be a required step for fission.

Properties: TSG101, VPS37, and MVB12 assemble into a stalk that consists in part of an unusual antiparallel coiled-coil. TSG101, VPS28, and VPS37 form a headpiece region consisting of three pairs of antiparallel helices, one pair from each subunit, spread out in the shape of a fan. A binary TSG101-VPS37 complex is required to create a high affinity MVB12A binding site.A truncated splice isoform of MVB12B (Q9H7P6-2) lacks ESCRT-I binding activity. There is some evidence of selectivity of pairings of VPS37 and MVB12/UBAP1 family members within ESCRT-I.

Gene Ontology: ESCRT I complex (GO:0000813); endosome membrane (GO:0010008); multivesicular body assembly (GO:0036258); protein transport to vacuole involved in ubiquitin-dependent protein catabolic process via the multivesicular body sorting pathway (GO:0043328); membrane fission (GO:0090148)

Components:
1. VPS37C (Vacuolar protein sorting-associated protein 37C, UniProt A5D8V6), 1 copy
2. TSG101 (Tumor susceptibility gene 101 protein, UniProt Q99816), 1 copy
3. MVB12B (Multivesicular body subunit 12B, UniProt Q9H7P6-1), 1 copy
4. VPS28 (Vacuolar protein sorting-associated protein 28 homolog, UniProt Q9UK41), 1 copy

Reactome: R-HSA-184398
hu.MAP: huMAP3_04792.1
Evidence: biological system reconstruction evidence based on paralogy evidence used in manual assertion (ECO:0005546)
References: PMID 32424346, PMID 17145965, PMID 18005716